A pathway curated in 35 organisms.

Sub-pathway: UDP-alpha-D-glucuronate from UDP-alpha-D-glucose
Step 1 of 1:
- UDP-glucose 6-dehydrogenase (EC 1.1.1.22), 30 proteins: UDP-alpha-D-glucose + 2 NAD(+) + H2O = UDP-alpha-D-glucuronate + 2 NADH + 3 H(+)
- UDP-glucose 6-dehydrogenase 1 (EC 1.1.1.22), 3 proteins: UDP-alpha-D-glucose + 2 NAD(+) + H2O = UDP-alpha-D-glucuronate + 2 NADH + 3 H(+)
- UDP-glucose 6-dehydrogenase 2 (EC 1.1.1.22), 2 proteins: UDP-alpha-D-glucose + 2 NAD(+) + H2O = UDP-alpha-D-glucuronate + 2 NADH + 3 H(+)
- UDP-glucose 6-dehydrogenase 3 (EC 1.1.1.22), 2 proteins: UDP-alpha-D-glucose + 2 NAD(+) + H2O = UDP-alpha-D-glucuronate + 2 NADH + 3 H(+)
- UDP-glucose 6-dehydrogenase 4 (EC 1.1.1.22), 2 proteins: UDP-alpha-D-glucose + 2 NAD(+) + H2O = UDP-alpha-D-glucuronate + 2 NADH + 3 H(+)
- UDP-glucose 6-dehydrogenase AglM (EC 1.1.1.22), 1 protein: UDP-alpha-D-glucose + 2 NAD(+) + H2O = UDP-alpha-D-glucuronate + 2 NADH + 3 H(+)
- UDP-glucose 6-dehydrogenase TuaD (EC 1.1.1.22), 1 protein: UDP-alpha-D-glucose + 2 NAD(+) + H2O = UDP-alpha-D-glucuronate + 2 NADH + 3 H(+)
- Putative UDP-glucose 6-dehydrogenase YtcA (EC 1.1.1.22), 1 protein: UDP-alpha-D-glucose + 2 NAD(+) + H2O = UDP-alpha-D-glucuronate + 2 NADH + 3 H(+)
- UDP-glucose 6-dehydrogenase YwqF (EC 1.1.1.22), 1 protein: UDP-alpha-D-glucose + 2 NAD(+) + H2O = UDP-alpha-D-glucuronate + 2 NADH + 3 H(+)
- Putative UDP-glucose 6-dehydrogenase (EC 1.1.1.22), 1 protein: UDP-alpha-D-glucose + 2 NAD(+) + H2O = UDP-alpha-D-glucuronate + 2 NADH + 3 H(+)
- UDP-glucose 6-dehydrogenase 5 (EC 1.1.1.22), 1 protein: UDP-alpha-D-glucose + 2 NAD(+) + H2O = UDP-alpha-D-glucuronate + 2 NADH + 3 H(+)

Pathway: UDP-alpha-D-glucuronate biosynthesis (nucleotide-sugar biosynthesis).
